ArsR family transcriptional regulator, nickel/cobalt-responsive transcriptional repressor
KEGG ortholog K21886
Symbol: nmtR

## Functional classification
- KEGG Orthology (KO) > Brite Hierarchies > Protein families: genetic information processing > Transcription factors
- Transcription factors > Prokaryotic type > Helix-turn-helix > ArsR family

## Genes in model organisms
- Mycobacterium tuberculosis H37Rv: nmtR

## Cross-references
- COG: COG0640

## References
- Cavet JS et al. A nickel-cobalt-sensing ArsR-SmtB family repressor. Contributions of cytosol and effector binding sites to metal selectivity. J Biol Chem 277:38441-8 (2002) PMID:12163508
- Kim HM et al. Regulation of a nickel-cobalt efflux system and nickel homeostasis in a soil actinobacterium Streptomyces coelicolor. Metallomics 7:702-9 (2015) PMID:25697558
